Organism: Photobacterium profundum (strain SS9)

Sub-pathway: ppGpp from GTP
Step 2 of 2: Guanosine-5'-triphosphate,3'-diphosphate pyrophosphatase, gene gppA (PBPRA3543), UniProt Q6LLL4, EC 3.6.1.40
  guanosine 3'-diphosphate 5'-triphosphate + H2O = guanosine 3',5'-bis(diphosphate) + phosphate + H(+) [RHEA:13073]
  Function: Catalyzes the conversion of pppGpp to ppGpp. Guanosine pentaphosphate (pppGpp) is a cytoplasmic signaling molecule which together with ppGpp controls the 'stringent response', an adaptive process that allows bacteria to respond to amino acid starvation, resulting in the coordinated regulation of numerous cellular activities.
  Evidence for the pathway: by sequence model

Pathway: ppGpp biosynthesis (purine metabolism) in Photobacterium profundum (strain SS9).
